Category: Epidermolysis Bullosa Simplex
Organism: Homo sapiens
Source: DisGeNet, disease

Members (3):
ITGB4, KRT14, KRT5